BioModels MODEL0912153452: Faber2000_LRmodel_CardiacMyocytes

Publication: PMID 10777735

This a model from the article:
Action potential and contractility changes in [Na(+)](i) overloaded cardiac myocytes: a simulation study.
Faber GM, Rudy Y. Biophys J 2000 May;78(5):2392-404 10777735 ,
Abstract:
Sodium overload of cardiac cells can accompany various pathologies and induce fatal cardiac arrhythmias. We investigate effects of elevated intracellular sodium on the cardiac action potential (AP) and on intracellular calcium using the Luo-Rudy model of a mammalian ventricular myocyte. The results are: 1) During rapid pacing, AP duration (APD) shortens in two phases, a rapid phase without Na(+) accumulation and a slower phase that depends on [Na(+)](i). 2) The rapid APD shortening is due to incomplete deactivation (accumulation) of I(Ks). 3) The slow phase is due to increased repolarizing currents I(NaK) and reverse-mode I(NaCa), secondary to elevated [Na(+)](i). 4) Na(+)-overload slows the rate of AP depolarization, allowing time for greater I(Ca(L)) activation; it also enhances reverse-mode I(NaCa). The resulting increased Ca(2+) influx triggers a greater [Ca(2+)](i) transient. 5) Reverse-mode I(NaCa) alone can trigger Ca(2+) release in a voltage and [Na(+)](i)-dependent manner. 6) During I(NaK) block, Na(+) and Ca(2+) accumulate and APD shortens due to enhanced reverse-mode I(NaCa); contribution of I(K(Na)) to APD shortening is negligible. By slowing AP depolarization (hence velocity) and shortening APD, Na(+)-overload acts to enhance inducibility of reentrant arrhythmias. Shortened APD with elevated [Ca(2+)](i) (secondary to Na(+)-overload) also predisposes the myocardium to arrhythmogenic delayed afterdepolarizations.
This model was taken from the CellML repository and automatically converted to SBML.
The original model was: Faber GM, Rudy Y. (2000) - version06
The original CellML model was created by:
Ashton, Jesse,
The University of Auckland
Auckland Bioengineering Institute


Rules and equations
- d(V_cell)/dt = dVdt
- d(m)/dt = alpha_m * (1 - m) - beta_m * m
- d(h)/dt = alpha_h * (1 - h) - beta_h * h
- d(j)/dt = alpha_j * (1 - j) - beta_j * j
- d(d)/dt = alpha_d * (1 - d) - beta_d * d
- d(f)/dt = alpha_f * (1 - f) - beta_f * f
- d(b)/dt = (b_inf - b) / tau_b
- d(g)/dt = (g_inf - g) / tau_g
- d(xr)/dt = (xr_infinity - xr) / tau_xr
- d(xs1)/dt = (xs1_infinity - xs1) / tau_xs1
- d(xs2)/dt = (xs2_infinity - xs2) / tau_xs2
- d(zdv)/dt = (zdv_ss - zdv) / tau_zdv
- d(ydv)/dt = (ydv_ss - ydv) / tau_ydv
- d(JSR)/dt = i_tr - i_rel
- d(NSR)/dt = i_up - (i_tr * V_JSR / V_NSR + i_leak)
- d(CaT)/dt = (-1) * A_cap * (i_CaCa + i_Ca_T + i_p_Ca + i_Ca_b + (-2) * i_NaCa) / (2 * V_myo * F) + i_rel * V_JSR / V_myo + (i_leak - i_up) * V_NSR / V_myo
- d(i_rel)/dt = (-(I_relss + i_rel)) / tau_rel
- d(Nai)/dt = (-1) * (i_Na + i_CaNa + i_Na_b + i_ns_Na + i_NaCa * 3 + i_NaK * 3) * A_cap / (V_myo * F)
- d(Ki)/dt = (-1) * (I_st + i_CaK + i_Kr + i_Ks + i_K1 + i_K_ATP + i_to + i_Kp + i_K_Na + i_ns_K + (-i_NaK) * 2) * A_cap / (V_myo * F)
- I_st = {stim_amplitude if time >= stim_start and time <= stim_end and time - stim_start - floor((time - stim_start) / stim_period) * stim_period <= stim_duration; otherwise 0}
- dVdt = -(i_Na + i_Ca_L + i_Ca_T + i_Kr + i_Ks + i_K_Na + i_K1 + i_K_ATP + i_to + i_Kp + i_NaCa + i_p_Ca + i_Na_b + i_Ca_b + i_NaK + i_ns_Ca + I_st)
- E_Na = R * T / F * ln(Nao / Nai)
- i_Na = g_Na * m^3 * h * j * (V_cell - E_Na)
- E0_m = V_fast_sodium_current_m_gate + 47.13
- alpha_m = 0.32 * E0_m / (1 - exp((-0.1) * E0_m))
- beta_m = 0.08 * exp((-V_fast_sodium_current_m_gate) / 11)
- alpha_h = {0.135 * exp((80 + V_fast_sodium_current_h_gate) / (-6.8)) if 40 - V_fast_sodium_current_h_gate < 0; otherwise 0}
- beta_h = {3.56 * exp(0.079 * V_fast_sodium_current_h_gate) + 310000 * exp(0.35 * V_fast_sodium_current_h_gate) if 40 - V_fast_sodium_current_h_gate < 0; otherwise 1 / (0.13 * (1 + exp((V_fast_sodium_current_h_gate + 10.66) / (-11.1))))}
- alpha_j = {(-(127140 * exp(0.2444 * V_fast_sodium_current_j_gate) + 3.474e-05 * exp((-0.04391) * V_fast_sodium_current_j_gate))) * (V_fast_sodium_current_j_gate + 37.78) / (1 + exp(0.311 * (V_fast_sodium_current_j_gate + 79.23))) if 40 + V_fast_sodium_current_j_gate < 0; otherwise 0}
- beta_j = {0.1212 * exp(-0.01052 * V_fast_sodium_current_j_gate) / (1 + exp(-0.1378 * (V_fast_sodium_current_j_gate + 40.14))) if 40 + V_fast_sodium_current_j_gate < 0; otherwise 0.3 * exp((-2.535e-07) * V_fast_sodium_current_j_gate) / (1 + exp((-0.1) * (V_fast_sodium_current_j_gate + 32)))}
- I_CaCa = P_Ca * 2^2 * V_cell * F^2 / (R * T) * (gamma_Cai * Cai_calcium_dynamics * exp(2 * V_cell * F / (R * T)) - gamma_Cao * Cao) / (exp(2 * V_cell * F / (R * T)) - 1)
- I_CaNa = P_Na * 1^2 * V_cell * F^2 / (R * T) * (gamma_Nai * Nai * exp(1 * V_cell * F / (R * T)) - gamma_Nao * Nao) / (exp(1 * V_cell * F / (R * T)) - 1)
- I_CaK = P_K * 1^2 * V_cell * F^2 / (R * T) * (gamma_Ki * Ki * exp(1 * V_cell * F / (R * T)) - gamma_Ko * Ko) / (exp(1 * V_cell * F / (R * T)) - 1)
- i_CaCa = d * f * f_Ca * I_CaCa
- i_CaNa = d * f * f_Ca * I_CaNa
- i_CaK = d * f * f_Ca * I_CaK
- i_Ca_L = i_CaCa + i_CaK + i_CaNa
- E0_d = V_L_type_Ca_channel_d_gate + 10
- d_infinity = 1 / (1 + exp((-E0_d) / 6.24))
- tau_d = 1 * d_infinity * (1 - exp((-E0_d) / 6.24)) / (0.035 * E0_d)
- alpha_d = d_infinity / tau_d
- beta_d = (1 - d_infinity) / tau_d
- f_infinity = 1 / (1 + exp((V_L_type_Ca_channel_f_gate + 32) / 8)) + 0.6 / (1 + exp((50 - V_L_type_Ca_channel_f_gate) / 20))
- tau_f = 1 / (0.0197 * exp(-(0.0337 * (V_L_type_Ca_channel_f_gate + 10))^2) + 0.02)
- alpha_f = f_infinity / tau_f
- beta_f = (1 - f_infinity) / tau_f
- f_Ca = 1 / (1 + Cai_L_type_Ca_channel_f_Ca_gate / Km_Ca)
- i_Ca_T = g_CaT * b * b * g * (V_cell - E_Ca)
- b_inf = 1 / (1 + exp((-(V_T_type_Ca_channel_b_gate + 14)) / 10.8))
- tau_b = 3.7 + 6.1 / (1 + exp((V_T_type_Ca_channel_b_gate + 25) / 4.5))
- g_inf = 1 / (1 + exp((V_T_type_Ca_channel_g_gate + 60) / 5.6))
- tau_g = {12 - 0.875 * V_T_type_Ca_channel_g_gate if V_T_type_Ca_channel_g_gate <= 0; otherwise 12}
- g_Kr = G_Kr * sqrt(Ko / 5.4)
- Rect = 1 / (1 + exp((V_cell + 9) / 22.4))
- i_Kr = g_Kr * xr * Rect * (V_cell - E_K)
- xr_infinity = 1 / (1 + exp((-(V_rapid_delayed_rectifier_potassium_current_xr_gate + 21.5)) / 7.5))
- tau_xr = 1 / (0.00138 * (V_rapid_delayed_rectifier_potassium_current_xr_gate + 14.2) / (1 - exp((-0.123) * (V_rapid_delayed_rectifier_potassium_current_xr_gate + 14.2))) + 0.00061 * (V_rapid_delayed_rectifier_potassium_current_xr_gate + 38.9) / (exp(0.145 * (V_rapid_delayed_rectifier_potassium_current_xr_gate + 38.9)) - 1))
- E_Ks = R * T / F * ln((Ko + PNaK * Nao) / (Ki + PNaK * Nai))
- g_Ks = G_Ks * (1 + 0.6 / (1 + (3.8e-05 / Cai_calcium_dynamics)^1.4))
- i_Ks = g_Ks * xs1 * xs2 * (V_cell - E_Ks)
- xs1_infinity = 1 / (1 + exp((-(V_slow_delayed_rectifier_potassium_current_xs1_gate - 1.5)) / 16.7))
- tau_xs1 = 1 / (7.19e-05 * (V_slow_delayed_rectifier_potassium_current_xs1_gate + 30) / (1 - exp((-0.148) * (V_slow_delayed_rectifier_potassium_current_xs1_gate + 30))) + 0.000131 * (V_slow_delayed_rectifier_potassium_current_xs1_gate + 30) / (exp(0.0687 * (V_slow_delayed_rectifier_potassium_current_xs1_gate + 30)) - 1))
- xs2_infinity = 1 / (1 + exp((-(V_slow_delayed_rectifier_potassium_current_xs2_gate - 1.5)) / 16.7))
- tau_xs2 = 4 / (7.19e-05 * (V_slow_delayed_rectifier_potassium_current_xs2_gate + 30) / (1 - exp((-0.148) * (V_slow_delayed_rectifier_potassium_current_xs2_gate + 30))) + 0.000131 * (V_slow_delayed_rectifier_potassium_current_xs2_gate + 30) / (exp(0.0687 * (V_slow_delayed_rectifier_potassium_current_xs2_gate + 30)) - 1))
- g_K_ATP = i_K_ATP_on * 0.000193 / nicholsarea
- pATP = 1 / (1 + (ATPi / kATP)^hATP)
- GKbaraATP = g_K_ATP * pATP * (Ko / 4)^nATP
- i_K_ATP = GKbaraATP * (V_cell - E_K)
- g_to = 0 * 0.5
- rvdv = exp(V_cell / 100)
- i_to = g_to * zdv^3 * ydv * rvdv * (V_cell - E_K)
- alpha_zdv = 10 * exp((V_transient_outward_current_zdv_gate - 40) / 25) / (1 + exp((V_transient_outward_current_zdv_gate - 40) / 25))
- beta_zdv = 10 * exp((-(V_transient_outward_current_zdv_gate + 90)) / 25) / (1 + exp((-(V_transient_outward_current_zdv_gate + 90)) / 25))
- tau_zdv = 1 / (alpha_zdv + beta_zdv)
- zdv_ss = alpha_zdv / (alpha_zdv + beta_zdv)
- alpha_ydv = 0.015 / (1 + exp((V_transient_outward_current_ydv_gate + 60) / 5))
- beta_ydv = 0.1 * exp((V_transient_outward_current_ydv_gate + 25) / 5) / (1 + exp((V_transient_outward_current_ydv_gate + 25) / 5))
- tau_ydv = 1 / (alpha_ydv + beta_ydv)
- ydv_ss = alpha_ydv / (alpha_ydv + beta_ydv)
- g_K1 = G_K1 * sqrt(Ko / 5.4)
- E_K = R * T / F * ln(Ko / Ki)
- i_K1 = g_K1 * K1_infinity * (V_cell - E_K)
- alpha_K1 = 1.02 / (1 + exp(0.2385 * (V_time_independent_potassium_current_K1_gate - E_K - 59.215)))
- beta_K1 = 1 * (0.49124 * exp(0.08032 * (V_time_independent_potassium_current_K1_gate - E_K + 5.476)) + exp(0.06175 * (V_time_independent_potassium_current_K1_gate - E_K - 594.31))) / (1 + exp((-0.5143) * (V_time_independent_potassium_current_K1_gate - E_K + 4.753)))
- K1_infinity = alpha_K1 / (alpha_K1 + beta_K1)
- Kp = 1 / (1 + exp((7.488 - V_cell) / 5.98))
- i_Kp = g_Kp * Kp * (V_cell - E_K)
- pona = 0.85 / (1 + (kdKNa / Nai)^nKNa)
- pov = 0.8 - 0.65 / (1 + exp((V_cell + 125) / 15))
- i_K_Na = g_K_Na * pona * pov * (V_cell - E_K)
- i_p_Ca = I_pCa * Cai_calcium_dynamics / (K_mpCa + Cai_calcium_dynamics)
- i_Na_b = g_Nab * (V_cell - E_Na)
- E_Ca = R * T / (2 * F) * ln(Cao / Cai_calcium_dynamics)
- i_Ca_b = g_Cab * (V_cell - E_Ca)
- sigma = 1 / 7 * (exp(Nao / 67.3) - 1)
- f_NaK = 1 / (1 + 0.1245 * exp((-0.1) * V_cell * F / (R * T)) + 0.0365 * sigma * exp((-V_cell) * F / (R * T)))
- i_NaK = I_NaK * f_NaK / (1 + (K_mNai / Nai)^2) / (1 + K_mKo / Ko)
- P_ns_Ca = 1.75e-07
- I_ns_Na = P_ns_Ca * 1^2 * V_cell * F^2 / (R * T) * (gamma_Nai * Nai * exp(1 * V_cell * F / (R * T)) - gamma_Nao * Nao) / (exp(1 * V_cell * F / (R * T)) - 1)
- I_ns_K = P_ns_Ca * 1^2 * V_cell * F^2 / (R * T) * (gamma_Ki * Ki * exp(1 * V_cell * F / (R * T)) - gamma_Ko * Ko) / (exp(1 * V_cell * F / (R * T)) - 1)
- i_ns_Na = I_ns_Na * 1 / (1 + (K_m_ns_Ca / Cai_calcium_dynamics)^3)
- i_ns_K = I_ns_K * 1 / (1 + (K_m_ns_Ca / Cai_calcium_dynamics)^3)
- i_ns_Ca = i_ns_Na + i_ns_K
- i_NaCa = c1 * exp((gamma - 1) * V_cell * F / (R * T)) * (exp(V_cell * F / (R * T)) * Nai^3 * Cao - Nao^3 * Cai_calcium_dynamics) / (1 + c2 * exp((gamma - 1) * V_cell * F / (R * T)) * (exp(V_cell * F / (R * T)) * Nai^3 * Cao + Nao^3 * Cai_calcium_dynamics))
- bjsr = CSQN_max + K_mCSQN + -JSR
- cjsr = K_mCSQN * JSR
- Ca_JSR = (sqrt(bjsr^2 + 4 * cjsr) - bjsr) / 2
- bmyo = CMDN_max + TRPN_max + K_mCMDN + K_mTRPN + -CaT
- cmyo = K_mCMDN * K_mTRPN + TRPN_max * K_mCMDN + CMDN_max * K_mTRPN + (-CaT) * (K_mTRPN + K_mCMDN)
- dmyo = (-K_mTRPN) * K_mCMDN * CaT
- Cai_calcium_dynamics = 2 / 3 * sqrt(bmyo^2 - 3 * cmyo) * cos(arccos((9 * bmyo * cmyo - (2 * bmyo^3 + 27 * dmyo)) / (2 * sqrt((bmyo^2 - 3 * cmyo)^3))) / 3) - bmyo / 3
- i_up = I_up * Cai_calcium_dynamics / (Cai_calcium_dynamics + K_mup)
- K_leak = I_up / Ca_NSR_max
- i_leak = K_leak * NSR
- i_tr = (NSR - Ca_JSR) / tau_tr
- alpha_rel = kappa * tau
- I_relss = i_CaCa * alpha_rel / (1 + (K_relss / Ca_JSR)^qn)
- tau_rel = tau / (1 + 0.0123 / Ca_JSR)
- volume = pi * preplength * radius^2
- V_myo = 0.68 * volume
- V_JSR = 0.0048 * volume
- V_NSR = 0.0552 * volume

Parameters
V_cell (V) = -85.1262 millivolt; R = 8314 joule per kilomole kelvin; T = 310 kelvin; F = 96485 coulomb per mole; stim_start = 10 ms; stim_end = 9e+06 ms; stim_period = 300 ms; stim_duration = 0.5 ms; stim_amplitude = -80 microA per microF; g_Na = 16 milliS per microF; m = 0.0015133; V_fast_sodium_current_m_gate (V) millivolt
time_fast_sodium_current_m_gate (time) ms; h = 0.985319; V_fast_sodium_current_h_gate (V) millivolt; time_fast_sodium_current_h_gate (time) ms; j = 0.990732; V_fast_sodium_current_j_gate (V) millivolt; time_fast_sodium_current_j_gate (time) ms; gamma_Nai = 0.75; gamma_Nao = 0.75; gamma_Ki = 0.75; gamma_Ko = 0.75; gamma_Cai = 1
gamma_Cao = 0.341; P_Ca = 0.00054 litre per farad millisecond; P_Na = 6.75e-07 litre per farad millisecond; P_K = 1.93e-07 litre per farad millisecond; d = 5.90656e-06; V_L_type_Ca_channel_d_gate (V) millivolt; time_L_type_Ca_channel_d_gate (time) ms; f = 0.999391; V_L_type_Ca_channel_f_gate (V) millivolt; time_L_type_Ca_channel_f_gate (time) ms; Km_Ca = 0.0006 millimolar; V_L_type_Ca_channel_f_Ca_gate (V) millivolt
Cai_L_type_Ca_channel_f_Ca_gate (Cai) millimolar; g_CaT = 0.05 milliS per microF; b = 0.00137828; V_T_type_Ca_channel_b_gate (V) millivolt; time_T_type_Ca_channel_b_gate (time) ms; g = 0.988598; V_T_type_Ca_channel_g_gate (V) millivolt; time_T_type_Ca_channel_g_gate (time) ms; G_Kr = 0.02614 milliS per microF; xr = 0.000207067; V_rapid_delayed_rectifier_potassium_current_xr_gate (V) millivolt; time_rapid_delayed_rectifier_potassium_current_xr_gate (time) ms
G_Ks = 0.433 milliS per microF; PNaK = 0.01833; xs1 = 0.0071361; V_slow_delayed_rectifier_potassium_current_xs1_gate (V) millivolt; time_slow_delayed_rectifier_potassium_current_xs1_gate (time) ms; xs2 = 0.039519; V_slow_delayed_rectifier_potassium_current_xs2_gate (V) millivolt; time_slow_delayed_rectifier_potassium_current_xs2_gate (time) ms; i_K_ATP_on = 1; nATP = 0.24; nicholsarea = 5e-05; ATPi = 3 millimolar
hATP = 2; kATP = 0.00025 millimolar; zdv = 0.0145378; V_transient_outward_current_zdv_gate (V) millivolt; time_transient_outward_current_zdv_gate (time) ms; ydv = 0.999939; V_transient_outward_current_ydv_gate (V) millivolt; time_transient_outward_current_ydv_gate (time) ms; G_K1 = 0.75 milliS per microF; V_time_independent_potassium_current_K1_gate (V) millivolt; g_Kp = 0.00552 milliS per microF; g_K_Na = 0.12848 milliS per microF
nKNa = 2.8; kdKNa = 66 millimolar; K_mpCa = 0.0005 millimolar; I_pCa = 1.15 microA per microF; g_Nab = 0.004 milliS per microF; g_Cab = 0.003016 milliS per microF; I_NaK = 2.25 microA per microF; K_mNai = 10 millimolar; K_mKo = 1.5 millimolar; K_m_ns_Ca = 0.0012 millimolar; c1 = 0.00025 microA per microF; c2 = 0.0001
gamma = 0.15; tau_tr = 120 ms; CSQN_max = 10 millimolar; K_mCSQN = 0.8 millimolar; K_mup = 0.00092 millimolar; I_up = 0.00875 millimolar per ms; Ca_NSR_max = 15 millimolar; CaT = 0.0154471 millimolar; Cao = 1.8 millimolar; JSR = 8.29047 millimolar; NSR = 1.51676 millimolar; K_mTRPN = 0.0005 millimolar
K_mCMDN = 0.00238 millimolar; TRPN_max = 0.07 millimolar; CMDN_max = 0.05 millimolar; kappa = 0.125 mM per millivolt ms; tau = 4.75 ms; K_relss = 1 millimolar; qn = 9; i_rel = -4.74565e-19 millimolar per ms; Nai = 10 millimolar; Nao = 140 millimolar; Ki = 144.473 millimolar; Ko = 5.4 millimolar
preplength = 0.1 mm; radius = 0.011 mm; A_cap = 0.0001534 cm2